Gluconeogenesis in Dictyoglomus turgidum (strain DSM 6724 / Z-1310)

Class: Carbohydrate biosynthesis

Member: Triosephosphate isomerase, gene tpiA (Dtur_1133), UniProt B8E2R2, EC 5.3.1.1
  D-glyceraldehyde 3-phosphate = dihydroxyacetone phosphate [RHEA:18585]
  Location: Cytoplasm
  Function: Involved in the gluconeogenesis. Catalyzes stereospecifically the conversion of dihydroxyacetone phosphate (DHAP) to D-glyceraldehyde-3-phosphate (G3P).
  Evidence for the pathway: by sequence model
